# PCDHGB2
Organism: Homo sapiens
Protein name: Protocadherin gamma-B2

Receptors in cell-cell communication lists:
1. PCDHGB2 (Protocadherin gamma-B2): listed by CellChatDB v2, ConnectomeDB2025; PCDH signalling; cell-cell contact; inferred from the human pair; PMID 35253643, 32694982, 20679223, 25171406